Organism: Buchnera aphidicola subsp. Baizongia pistaciae (strain Bp)

Sub-pathway: L-seryl-tRNA(Sec) from L-serine and tRNA(Sec)
Step 1 of 1: Serine--tRNA ligase, gene serS (bbp_290), UniProt P59553, EC 6.1.1.11
  tRNA(Ser) + L-serine + ATP = L-seryl-tRNA(Ser) + AMP + diphosphate + H(+) [RHEA:12292]
  tRNA(Sec) + L-serine + ATP = L-seryl-tRNA(Sec) + AMP + diphosphate + H(+) [RHEA:42580]
  Location: Cytoplasm
  Evidence for the pathway: by sequence model

Pathway: selenocysteinyl-tRNA(Sec) biosynthesis (aminoacyl-trna biosynthesis) in Buchnera aphidicola subsp. Baizongia pistaciae (strain Bp).
